Glutathionylation
Organism: Homo sapiens
Source: UniProt keyword, keyword

Members (12):
- ABCB10, ATP1B1, CA3, CLIC1, CRYBA1, FXYD1, FXYD3, GLO1, GLRX2, MCU, S100A1, SELENOW